Reaction: delta-12-13,14-Dihydro-prostaglandin J2 <-> H2O + 15-Deoxy-delta-12,14-PGJ2 (SABIO-RK)
Pathways: Arachidonic acid metabolism
KEGG Reaction: R07067